Mir183, Mir182, Mir96, Ddx3x, Drosha, Dgcr8, Rncr4 mouse PMID:28819115
Organism: Mus musculus
Type: Gene Ontology causal activity model

Activities:
1. activity of Rncr4 [direct assay: PMID 28819115]
   is causally upstream of or within, positive effect (+) step 2 (primary miRNA processing) [direct assay: PMID 28819115]
2. primary miRNA processing
   pri-miR-183/96/182
3. activity of Rncr4 [genetic interaction: PMID 28819115]
   is causally upstream of or within step 4 (primary miRNA processing) [genetic interaction: PMID 28819115] (L-pri-miR-183/96/182; mouse Ddx3x)
4. primary miRNA processing
   L-pri-miR-183/96/182
5. activity of Ddx3x [direct assay, sequence similarity: PMID 28819115]
   is causally upstream of or within, negative effect (-) step 6 (primary miRNA processing) [direct assay, sequence similarity: PMID 28819115]
6. primary miRNA processing
   pri-miR-183/96/182
7. activity of Ddx3x [genetic interaction: PMID 28819115]
   is causally upstream of or within primary miRNA processing [genetic interaction: PMID 28819115] (L-pri-miR-183/96/182; with mouse Rncr4)
8. primary miRNA processing
   pri-miR-183/96/182
9. activity of Mir183 [genetic interaction: PMID 28819115]
   is causally upstream of or within miRNA-mediated post-transcriptional gene silencing [genetic interaction: PMID 28819115] (with mouse mir96 and mir182)
10. activity of Mir183 [genetic interaction: PMID 28819115]
   is causally upstream of or within, negative effect (-) step 11 (gene expression) [genetic interaction: PMID 28819115] (with mouse mir96 and mir182)
11. gene expression
   input: Crb1 [PMID 28819115]
12. activity of Mir183 [genetic interaction: PMID 28819115]
   is causally upstream of or within retina development in camera-type eye [genetic interaction: PMID 28819115] (with mouse mir96 and mir182)
13. activity of Mir96 [genetic interaction: PMID 28819115]
   is causally upstream of or within, negative effect (-) step 14 (gene expression) [genetic interaction: PMID 28819115] (with mouse mir183 and mir182)
14. gene expression
   input: Crb1 [PMID 28819115]
15. activity of Mir96 [genetic interaction: PMID 28819115]
   is causally upstream of or within retina development in camera-type eye [genetic interaction: PMID 28819115] (with mouse mir183 and mir182)
16. activity of Mir96 [genetic interaction: PMID 28819115]
   is causally upstream of or within miRNA-mediated post-transcriptional gene silencing [genetic interaction: PMID 28819115] (with mouse mir183 and mir182)
17. activity of Mir182 [genetic interaction: PMID 28819115]
   is causally upstream of or within, negative effect (-) step 18 (gene expression) [genetic interaction: PMID 28819115] (with mouse mir183 and mir96)
18. gene expression
   input: Crb1 [PMID 28819115]
19. activity of Mir182 [genetic interaction: PMID 28819115]
   is causally upstream of or within retina development in camera-type eye [genetic interaction: PMID 28819115] (with mouse mir183 and mir96)
20. activity of Mir182 [genetic interaction: PMID 28819115]
   is causally upstream of or within miRNA-mediated post-transcriptional gene silencing [genetic interaction: PMID 28819115] (with mouse mir183 and mir96)
21. ATP hydrolysis activity, enabled by Ddx3x [sequence similarity: PMID 28819115]
22. helicase activity, enabled by Ddx3x [sequence similarity: PMID 28819115]
23. primary miRNA binding, enabled by Ddx3x [direct assay: PMID 28819115]
   L-pri-miR-183/96/182
24. primary miRNA binding, enabled by Drosha [direct assay: PMID 28819115]
   L-pri-miR-183/96/182; Pri-miR-128-1
25. primary miRNA binding, enabled by Dgcr8 [direct assay: PMID 28819115]
Other statements:
- Ddx3x
- molecular_function
- primary miRNA processing

Gene products: Crb1, Ddx3x, Dgcr8, Drosha, Mir182, Mir183, Mir96, Rncr4